A KEGG ortholog group

[Functional classification]
KEGG Orthology (KO) > Brite Hierarchies > Protein families: genetic information processing > Transfer RNA biogenesis
Transfer RNA biogenesis > Eukaryotic type > tRNA modification factors > Elongator complex

This ortholog is elongator complex protein 5.
KEGG ortholog K11376
Symbol: ELP5, IKI1

[Genes in model organisms]
Homo sapiens (human): ELP5
Mus musculus (house mouse): Elp5
Drosophila melanogaster (fruit fly): Elp5
Saccharomyces cerevisiae (budding yeast): IKI1
Arabidopsis thaliana (thale cress): AT2G18410
Rattus norvegicus (rat): Elp5
Danio rerio (zebrafish): elp5
Schizosaccharomyces pombe (fission yeast): elp5
Oryza sativa japonica (Japanese rice): 4331976

[References]
Huang B et al. An early step in wobble uridine tRNA modification requires the Elongator complex. RNA 11:424-36 (2005) doi:10.1261/rna.7247705
